NCE103 (SGD:S000004981)
GO-CAM causal activity model. Organism: Saccharomyces cerevisiae S288C.

Annotated activities:
- NCE103 has carbonate dehydratase activity [PMID 15813743]
- NCE103 acts in cellular response to carbon dioxide [PMID 22253597]
- NCE103 acts in cellular response to oxidative stress [PMID 15096093]
- NCE103 has zinc ion binding [PMID 30358795]
Other statements:
- NCE103 (located in cytoplasm) [PMID 11914276]
- NCE103 (located in mitochondrial intermembrane space) [PMID 22984289]
- NCE103 (located in nucleus) [PMID 14562095]